Reaction: beta-D-glucose (MNXM1364060) + NAD(P) (MNXM137) = D-glucono-1,5-lactone (MNXM1369177) + NAD(P)H (MNXM162231)
Not balanced or not checked.
Compounds:
- beta-D-glucose (MNXM1364060; chebi:15903), C6H12O6, charge 0, SMILES OC[C@H]1O[C@@H](O)[C@H](O)[C@@H](O)[C@@H]1O
- NAD(P) (MNXM137; metacycM:NAD-P-OR-NOP), C21H25N7O14P2*, charge -1, SMILES [*]O[C@@H]1[C@H](O)[C@@H](COP(=O)([O-])OP(=O)([O-])OC[C@H]2O[C@@H]([N+]3=CC=CC(C(N)=O)=C3)[C@H](O)[C@@H]2O)O[C@H]1N1C=NC2=C(N)N=CN=C21
- D-glucono-1,5-lactone (MNXM1369177; chebi:16217), C6H10O6, charge 0, SMILES O=C1O[C@H](CO)[C@@H](O)[C@H](O)[C@H]1O
- NAD(P)H (MNXM162231; metacycM:NADH-P-OR-NOP), C21H26N7O14P2*, charge -2, SMILES [*]O[C@@H]1[C@H](O)[C@@H](COP(=O)([O-])OP(=O)([O-])OC[C@H]2O[C@@H](N3C=CCC(C(N)=O)=C3)[C@H](O)[C@@H]2O)O[C@H]1N1C=NC2=C1N=CN=C2N

The same reaction in each source database:
- ModelSEED: beta-D-Glucose + NAD-P-OR-NOP = H+ + Gluconolactone + NADH-P-OR-NOP

Names: glucose 1-dehydrogenase; D-glucose dehydrogenase (NAD(P)); GLUCOSE-1-DEHYDROGENASE-RXN.c; beta-D-glucose:NAD(P)+ 1-oxidoreductase; hexose phosphate dehydrogenase; glucose 1-dehydrogenase [NAD(P)(+)]
EC numbers: 1.1.1.47 (glucose 1-dehydrogenase [NAD(P)(+)])
Source identifiers: ModelSEED rxn19810
MetaNetX MNXR175473
